MNXR203885: reaction in the MetaNetX namespace

Reaction: PMF [side 1] + 1'-OH-midazolam-glucuronide [side 1] = PMF [side 2] + 1'-OH-midazolam-glucuronide [side 2]
Mass and charge balanced. Transport between compartments.
Compounds:
- PMF (MNXM01; mnx:PMF), H, charge 1, SMILES [H+]
- 1'-OH-midazolam-glucuronide (MNXM744407; biggM:1hmdgluc), C24H21ClFN3O7, charge 0, SMILES O=C(O)C1OC(OCC2=NC=C3CN=C(C4=CC=CC=C4F)C4=CC(Cl)=CC=C4N32)C(O)C(O)C1O

The same reaction in each source database:
- VMH 1HMDGLUCt2: h [extracellular] + 1-OH-midazolam-glucuronide [extracellular] => h [cytosol] + 1-OH-midazolam-glucuronide [cytosol]
- VMH 1HMDGLUCt2pp: h [periplasm] + 1-OH-midazolam-glucuronide [periplasm] => h [cytosol] + 1-OH-midazolam-glucuronide [cytosol]
